TRNA-queuosine biosynthesis in Campylobacter concisus (strain 13826)

Class: tRNA modification

Member: S-adenosylmethionine:tRNA ribosyltransferase-isomerase, gene queA (Ccon26_13050), UniProt A8Z6M6, EC 2.4.99.17
  7-aminomethyl-7-carbaguanosine(34) in tRNA + S-adenosyl-L-methionine = epoxyqueuosine(34) in tRNA + adenine + L-methionine + 2 H(+) [RHEA:32155]
  Location: Cytoplasm
  Evidence for the pathway: by sequence model
Member: Queuine tRNA-ribosyltransferase, gene tgt (Ccon26_08790), UniProt A7ZD89, EC 2.4.2.29
  7-aminomethyl-7-carbaguanine + guanosine(34) in tRNA = 7-aminomethyl-7-carbaguanosine(34) in tRNA + guanine [RHEA:24104]
  Cofactors: Zn(2+)
  Function: Catalyzes the base-exchange of a guanine (G) residue with the queuine precursor 7-aminomethyl-7-deazaguanine (PreQ1) at position 34 (anticodon wobble position) in tRNAs with GU(N) anticodons (tRNA-Asp, -Asn, -His and -Tyr). Catalysis occurs through a double-displacement mechanism. The nucleophile active site attacks the C1' of nucleotide 34 to detach the guanine base from the RNA, forming a covalent enzyme-RNA intermediate. The proton acceptor active site deprotonates the incoming PreQ1, allowing a nucleophilic attack on the C1' of the ribose to form the product. After dissociation, two additional enzymatic reactions on the tRNA convert PreQ1 to queuine (Q), resulting in the hypermodified nucleoside queuosine (7-(((4,5-cis-dihydroxy-2-cyclopenten-1-yl)amino)methyl)-7-deazaguanosine).
  Evidence for the pathway: by sequence model
